# OSBP
Type: protein
Organism: Homo sapiens
Identifier: P22059
Protein name: Oxysterol-binding protein 1

Curated causal relations that act on it:
- PRKD1 (Serine/threonine-protein kinase D1) down-regulates OSBP by phosphorylation at Ser240 (TALQRSLsELESLKL).
  Evidence (PMID 21285358; Homo sapiens): Pkd attenuates the function of both cert and osbp by phosphorylation at their respective ser(132) and ser(240) residues (phosphorylation inhibition)